Regulator: CPLANE complex
Type: complex
Organism: Homo sapiens
Identifier: SIGNOR-C612
Members: FUZ, WDPCP, INTU

Targets:
- CPLANE complex (complex) up-regulates the activity of CPLANE1 by binding. PMID 35740972
- CPLANE complex (complex) up-regulates the activity of CPLANE2 by binding. PMID 35740972